Phylloquinone biosynthesis in Prochlorococcus marinus (strain MIT 9211)

Class: Cofactor biosynthesis

Member: 1,4-dihydroxy-2-naphthoyl-CoA hydrolase, gene P9211_01911, UniProt A9BD34, EC 3.1.2.28
  1,4-dihydroxy-2-naphthoyl-CoA + H2O = 1,4-dihydroxy-2-naphthoate + CoA + H(+) [RHEA:26309]
  Function: Catalyzes the hydrolysis of 1,4-dihydroxy-2-naphthoyl-CoA (DHNA-CoA) to 1,4-dihydroxy-2-naphthoate (DHNA), a reaction involved in phylloquinone (vitamin K1) biosynthesis.
  Evidence for the pathway: by sequence model
